Pathway: glycine biosynthesis
Organism: Streptococcus pyogenes serotype M3 (strain ATCC BAA-595 / MGAS315)

Class: Amino-acid biosynthesis

Sub-pathway: glycine from L-serine
Step 1 of 1: Serine hydroxymethyltransferase, gene glyA (SpyM3_0803), UniProt P0DF70, EC 2.1.2.1
  (6R)-5,10-methylene-5,6,7,8-tetrahydrofolate + glycine + H2O = (6S)-5,6,7,8-tetrahydrofolate + L-serine [RHEA:15481]
  Cofactors: pyridoxal 5'-phosphate
  Location: Cytoplasm
  Function: Catalyzes the reversible interconversion of serine and glycine with tetrahydrofolate (THF) serving as the one-carbon carrier. This reaction serves as the major source of one-carbon groups required for the biosynthesis of purines, thymidylate, methionine, and other important biomolecules. Also exhibits THF-independent aldolase activity toward beta-hydroxyamino acids, producing glycine and aldehydes, via a retro-aldol mechanism.
  Evidence for the pathway: by sequence model
